EC 2.5.1.106: tryprostatin B synthase

Reaction catalysed:
- brevianamide F + dimethylallyl diphosphate = tryprostatin B + diphosphate
Other names: brevianamide F prenyltransferase
Comments:
- The enzyme from the fungus Aspergillus fumigatus can also prenylate other tryptophan-containing cyclic dipeptides.
- Prenylation occurs mainly at C-2, but also at C-3.
- Involved in the biosynthetic pathways of several indole alkaloids such as tryprostatins, cyclotryprostatins, spirotryprostatins, fumitremorgins and verruculogen.
Class: Transferases (EC 2.-.-.-) > Transferring alkyl or aryl groups, other than methyl groups (EC 2.5.-.-) > Transferring alkyl or aryl groups, other than methyl groups (EC 2.5.1.-)
Rhea reactions: brevianamide F + dimethylallyl diphosphate = tryprostatin B + diphosphate (RHEA:35939)
Pathways recorded on its proteins:
- Mycotoxin biosynthesis (3)

Swiss-Prot proteins (3 in 3 organisms):
- Aspergillus fischeri (strain ATCC 1020 / DSM 3700 / CBS 544.65 / FGSC A1164 / JCM 1740 / NRRL 181 / WB 181) (Neosartorya fischeri): ftmB (A1DA62)
- Aspergillus fumigatus (Neosartorya fumigata): ftmB (B9WZX3)
- Aspergillus fumigatus (strain ATCC MYA-4609 / CBS 101355 / FGSC A1100 / Af293) (Neosartorya fumigata): ftmB (Q4WAW7)
